The Cyclin M Mg2+ Exporter (CNNM) Family (TC 1.A.112)
=====================================================

Transporter Classification Database family. Class 1: Channels/Pores; subclass 1.A: α-Type Channels. Superfamily: CNNM/HlyC Superfamily.

The Cyclin M Mg2+ Exporter (CNNM) Family

The hemolysin C of Brachyspira hyodysenteriae (268 aas; ter Huurne et al., 1994) and the Co2+-resistance protein, CorC of Salmonella typhimurium (273 aas with one putative TMS (residues 163-181)) are homologous throughout most of their lengths to each other. They are also similar to the C-terminal hydrophilic portions of 5 close paralogues in Bacillus subtilis, all of which are about 440 aas long, have an N-terminal 4 TMS domain, and may be Mg2+ exporters (Ulens 2018). One representative B. subtilis paralogue is YrkA (434 aas; spP54428). The CorC protein was believed to function as an auxiliary protein to the CorA Co2+/Mg2+ channel (TC #1.A.35) of S. typhimurium (Gibson et al., 1991). The bacterial CorB/CorC/CNNM sub-family of proteins is involved in resistance to antibiotic exposure and the survival of pathogenic microorganisms in their host environment. CorC proteins possess a cytoplasmic region containing a (regulatory?) ATP-binding site (Huang et al. 2021).

CBS-pair domain divalent metal cation transport mediators (CNNMs) are a class of Mg2+ transporters present throughout biology. Originally discovered in bacteria, there are four CNNM proteins in humans, which are involved in divalent cation transport, genetic diseases, and cancer (Chen and Gehring 2023). Eukaryotic CNNMs are composed of four domains: an extracellular domain, a transmembrane domain, a cystathionine-β-synthase (CBS)-pair domain, and a cyclic nucleotide-binding homology domain. The transmembrane and CBS-pair core are the defining features of CNNM proteins. Chen and Gehring 2023 reviewed the structural and functional studies of eukaryotic and prokaryotic CNNMs that underlie our understanding of their regulation and mechanism of ion transport. Structures of prokaryotic CNNMs confirm that the transmembrane domain mediates ion transport with the CBS-pair domain likely playing a regulatory role through binding divalent cations. Studies of mammalian CNNMs have identified new binding partners.

Mouse ACDP2 (CNNM2) was cloned from mouse distal convoluted tubule cells of the kidney, expressed in Xenopus laevis oocytes, and studied with two-electrode voltage-clamp techniques. When expressed in oocytes, ACDP2 was reported to mediate saturable Mg2+ uptake with a Michaelis constant of 0.56 mM. Transport of Mg2+ by ACDP2 was rheogenic and voltage-dependent, but was not coupled to Na+ or Cl- ions. ACDP2 transports a range of divalent cations: Mg2+ , Co2+, Mn2+, Sr2+, Ba2+, Cu2+, and Fe2+, thus exhibiting wide substrate selectivity. The cations Ca2+, Cd2+, Zn2+, and Ni2+ did not induce currents, and only Zn2+ effectively inhibited transport. The ACDP2 transcript is abundantly present in kidney, brain, and heart with lower amounts in liver, small intestine, and colon. Moreover, ACDP2 mRNA is upregulated with magnesium deficiency, particularly in the distal convoluted tubule cells, kidney, heart, and brain. Thus, ACDP2 may be a regulated transporter for Mg2+ and other divalent cations in epithelial cells (Goytain et al., 2005).

Mutations in the cyclin M2 (CNNM2) gene were identified to be causative for severe hypomagnesemia. In kidney, CNNM2 is a basolaterally expressed protein with predominant expression in the distal convoluted tubule. Transcellular magnesium (Mg2+) reabsorption in the distal convoluted tubule represents the final step before Mg2+ is excreted into the urine, thus fine-tuning its final excretion via a tightly regulated mechanism. Membrane topology studies showed that CNNM2 has an extracellular N terminus and an intracellular C terminus (de Baaij et al., 2012). The loss-of-function mutation found in patients disturbs ATP binding by the intracellular cystathionine β-synthase domains. In the endoplasmic reticulum, the signal peptidase complex cleaves off a large N-terminal signal peptide of about 64 amino acids. Mutagenesis screening showed that CNNM2 is glycosylated at residue Asn-112, stabilizing CNNM2 on the plasma membrane. CNNM2a forms heterodimers with the smaller isoform CNNM2b.

The bacterial proteins, YrkA and YhdP, have three recognized domains: the 4-TMS DUF21 domain (residues 1-170), a nucleotide binding CBS domain (residues 225-335) and a CorC/HlyC hydrophilic domain (residues 360-430). The mammalian homologues have at least the first two of these domains which are preceded by an N-terminal TMS and an unidentified hydrophilic domain. The bacterial HlyC and CorC proteins (1.C.126) lack the 4 TMS DUF21 domain, but have the CBS and CorC/HlyC domains. Only the proteins with the DUF21 domain are likely to be transporters. All of the evidence is consistent with the conclusion that these homologues form divalent-cation-specific porters or channels.

There is controversy as to (1) whether the CNNM (cyclin) proteins are transporters or regulators, and (2) if they are transporters, whether they are channels or carriers. The CBS domains bind ATP (Hirata et al. 2014). In humans, the CNNM family is encoded by four genes: CNNM1-4. CNNM1 is thought to act as a cytosolic copper chaperone, whereas CNNM2 and CNNM4 have been associated with magnesium handling. Mutations in the CNNM2 gene cause familial dominant hypomagnesaemia (MIM:607803), a rare human disorder characterized by renal and intestinal magnesium (Mg2+) wasting, which may lead to symptoms of Mg2+ depletion such as tetany, seizures and cardiac arrhythmias (Gómez-García et al. 2012). In marine fish, there are 6 CNNM paralogues, each with a different location and function, probably catayzing Mg2+ efflux (Islam et al. 2014). Three conserved dileucine motifs in CNNM4 are necessary for both basolateral sorting and interaction with the μ1As (AP1A) and μ1B (AP1B) proteins (Hirata et al. 2014). Ishii et al. 2016 also concluded that CNNM proteins are efflux permeases.

PRL phosphatases and CNNM proteins form complexes, regulated by the formation of phosphocysteine. Gulerez et al. 2016 showed that cysteine in the PRL phosphatase catalytic site is endogenously phosphorylated as part of the catalytic cycle and that phosphocysteine levels change in response to Mg2+ levels. Phosphorylation blocks PRL binding to the CNNM Mg2+ transporters, and mutations that block the PRL-CNNM interaction prevent regulation of Mg2+ efflux in cultured cells. The crystal structure of the complex of PRL2 and the CBS-pair domain of the Mg2+ transporter CNNM3 revealed the molecular basis for the interaction (Gulerez et al. 2016). The structural basis underlying the interaction between PRL phosphatases and CNNM transporters has been further studied (Giménez-Mascarell et al. 2017). Renal function of CNNM2 is necessary for maintenance of blood pressure (Funato et al. 2017), and Funato et al. 2018. have concluded that CNNM porters are Na+:Mg2+ antiporters. However Arjona and de Baaij 2018 suggested that they function as regulators of Mg2+ transport, although Funato et al. 2018 rebutted this suggestion. Chen et al. 2018 concluded that the CBS domains in CNNM proteins mediate dimerization and are important for Mg2+ transport activity. Most of the evnidence therefore suggests that CNNM proteins are Mg2+ exporters (Ulens 2018).

The cyclin M family (CNNMs; also called ancient conserved domain proteins, or ACDPs) may be Mg2+ transporters (Chen et al. 2018). CNNMs are associated with a number of genetic diseases affecting ion movement and cancer via their association with highly oncogenic phosphatases of regenerating liver (PRLs). Structurally, CNNMs contain an N-terminal extracellular domain, a transmembrane domain (DUF21), and a large cytosolic region containing a cystathionine-β-synthase (CBS) domain and a putative cyclic nucleotide-binding homology (CNBH) domain. Chen et al. 2018 determined the crystal structures of the CNBH domains of CNNM2 and CNNM3 at 2.6 and 1.9 Å resolutions. These domains did not bind cyclic nucleotides, but mediated dimerization both in crystals and in solution. An inverse correlation between the propensity of the CNBH domains to dimerize and the ability of CNNMs to mediate Mg2+ efflux was noted. CNBH domains from active family members were observed as both dimers and monomers, whereas the inactive member, CNNM3, was observed only as a dimer. Mutational analysis revealed that the CNBH domain was required for Mg2+ efflux activity of CNNM4.

CNNM/CorB proteins are a broadly conserved and are associated with Mg2+ transport but it was not known if they mediate transport themselves or regulate other transporters. Chen et al. 2021 determined the crystal structure of an archaeal CorB protein in two conformations (apo and Mg2+-ATP bound). The transmembrane DUF21 domain exists in an inward-facing conformation with a Mg2+ ion coordinated by a conserved pi-helix. In the absence of Mg2+-ATP, the CBS-pair domain adopts an elongated dimeric configuration with previously unobserved domain-domain contacts. A role of the structural rearrangements in mediating Mg2+-ATP sensing was suggested. An in vitro, liposome-based assay was used to demonstrate direct Mg2+ transport by CorB proteins (Chen et al. 2021). CNNM2 and CNNM4 are found abundantly in the basolateral membrane of kidney and colon epithelial cells, where renal/intestinal (re)absorption of Mg2+ occurs. In humans, mutations in CNNM proteins are linked to two genetic diseases: CNNM2 mutations cause hypomagnesemia while mutations in CNNM4 are associated with Jalili syndrome. CNNM2-knockout mice are embryonic lethal, while loss of CNNM4 leads to male infertility and susceptibility to cancer. CNNMs are additionally implicated in hypertension, non-alcoholic steatohepatitis, and schizophrenia (Chen et al. 2021). CorB was proposed to mediate Mg2+ efflux together with CorC and CorD, in which CorC is a soluble protein that shares high sequence similarity to the cytosolic domains of CorB. Subsequently, many other CorB orthologs have been implicated in Mg2+ transport. For example, the Staphylococcus aureus ortholog, MpfA, is thought to function as a Mg2+ exporter as deletion mutants are unable to grow in the presence of high concentrations of magnesium. Disruption of the homologous gene (yhdP) in Bacillus subtilis leads to increased cellular Mg2+ content, again supporting a role in Mg2+ efflux (Chen et al. 2021). MtCorB from a thermophilic archaeon (Methanoculleus thermophilus) has been crystalized and structurally illucidated (Chen et al. 2021).

In prokaryotes, cellular Mg2+ homeostasis is orchestrated via the CorA, MgtA/B, MgtE, and CorB/C Mg2+ transporters (Franken et al. 2022). For CorA, MgtE, and CorB/C, the motifs that form the selectivity pore, are conserved during evolution. Thus, CNNM proteins, the vertebrate orthologues of CorB/C, also have Mg2+ transport capacity. Whereas CorA and CorB/C proteins share the gross quaternary structure and functional properties with their respective orthologues, the MgtE channel only shares the selectivity pore with SLC41 Na+/Mg2+ transporters (Franken et al. 2022).

CNNMs (CBS-pair domain divalent metal cation transport mediators) are a ubituitous family of Mg transporters. There are four CNNM proteins in humans, which are involved in divalent cation transport, genetic diseases, and cancer (Chen and Gehring 2023). Eukaryotic CNNMs are composed of four domains: an extracellular domain, a transmembrane domain, a CBS (cystathionine-beta-synthase)-pair domain, and a cyclic nucleotide-binding homology domain. The transmembrane and CBS-pair core are the defining features of CNNM proteins with over 20,000 protein sequences known from over 8,000 species. Chen and Gehring 2023 reviewed the structural and functional studies of eukaryotic and prokaryotic CNNMs that underlie our understanding of the regulation and mechanism of ion transport. Prokaryotic CNNMs indicates that the transmembrane domain mediates ion transport with the CBS-pair domain playing a regulatory role by binding divalent cations (Chen and Gehring 2023).

The generalized reaction that may be catalyzed by CNNM porters is:

Mg2+ (in) → Mg2+ (out)